chimaerin
KEGG ortholog K20630
Symbol: CHN1_2, ARHGAP2_3

Diseases
* Duane retraction syndrome (H00633)

Functional classification
* KEGG Orthology (KO) > Brite Hierarchies > Protein families: genetic information processing > Membrane trafficking
* Membrane trafficking > Others > Rho GTPase associated proteins > Rho GTPase-activating proteins

Genes in model organisms
* Homo sapiens (human): CHN1, CHN2
* Mus musculus (house mouse): Chn1, Chn2
* Drosophila melanogaster (fruit fly): RhoGAP5A
* Caenorhabditis elegans (nematode): chin-1
* Rattus norvegicus (rat): Chn3, Chn1, Chn2
* Danio rerio (zebrafish): chn1, chn2

Cross-references
* GO: 0005070 0005096

References
* Hall C et al. Novel human brain cDNA encoding a 34,000 Mr protein n-chimaerin, related to both the regulatory domain of protein kinase C and BCR, the product of the breakpoint cluster region gene. J Mol Biol 211:11-6 (1990) PMID:2299665
* Leung T et al. Cerebellar beta 2-chimaerin, a GTPase-activating protein for p21 ras-related rac is specifically expressed in granule cells and has a unique N-terminal SH2 domain. J Biol Chem 269:12888-92 (1994) PMID:8175705
